Reaction: (1R,6R)-1,4,5,5a,6,9-Hexahydrophenazine-1,6-dicarboxylate + Oxygen <=> (1R,10aS)-1,4,10,10a-Tetrahydrophenazine-1-carboxylate + Hydrogen peroxide + CO2
KEGG reaction R11570

Equation
(1R,6R)-1,4,5,5a,6,9-Hexahydrophenazine-1,6-dicarboxylate + Oxygen <=> (1R,10aS)-1,4,10,10a-Tetrahydrophenazine-1-carboxylate + Hydrogen peroxide + CO2

Compounds
* Oxygen (C00007, O2)
* CO2 (C00011, CO2)
* Hydrogen peroxide (C00027, H2O2)
* (1R,6R)-1,4,5,5a,6,9-Hexahydrophenazine-1,6-dicarboxylate (C21408, C14H14N2O4)
* (1R,10aS)-1,4,10,10a-Tetrahydrophenazine-1-carboxylate (C21411, C13H12N2O2)

Substrate-product pairs
* (1R,6R)-1,4,5,5a,6,9-Hexahydrophenazine-1,6-dicarboxylate / (1R,10aS)-1,4,10,10a-Tetrahydrophenazine-1-carboxylate (RC03476)

Pathways
* Phenazine biosynthesis (map00405)
* Metabolic pathways (map01100)
* Biosynthesis of secondary metabolites (map01110)

Modules
* Pyocyanine biosynthesis, chorismate => pyocyanine (M00835)

Comment
* spontaneous

Cross-references
* RHEA: 49907
